Level of organisation: Cellular
Cell type: Leydig cell
Component: process neoplasm (MP:0002006), action increased
Upstream events: Increase, Hyperplasia (Leydig cells)

Name: Increase, Leydig cell tumors
Key event 745, AOP-Wiki

Part of:
- Decrease in androgen receptor activity leading to Leydig cell tumors (in rat) (AOP 111, as adverse outcome)
- Inhibition of 5α-reductase leading to Leydig cell tumors (in rat) (AOP 120, as adverse outcome)